DIAPH1 (diaphanous homolog 1 (Drosophila))
Signalling relations curated in SPIKE. Organism: Homo sapiens.

Upstream: RHOA activates (+) DIAPH1 by physical interaction [Rose 2005, PMID 15864301] [Nusser 2006, PMID 16109481]
Interacts with: WBP4 [PMID 16055720]; PKD2 [PMID 18388856]; GAS7 (IP) [PMID 16055720, 16713569]; CBX3 (IP) [PMID 16713569]; BAIAP2 (IP) [PMID 16713569]; PRPF40A (IP) [PMID 15231748, 16713569]